High-throughput cluster 187
Organism: Saccharomyces cerevisiae S288C
Source: YHTP2008, clusters from affinity purification and mass spectrometry

Subunits:
NTO1
SAS3
YLR455W

Related known complex: Histone Acetyltransferase Complex